Organism: Escherichia coli O9:H4 (strain HS)

Regulator: HTH-type transcriptional repressor PurR, gene purR (EcHS_A1738), UniProt A8A0K5
  Function: Is the main repressor of the genes involved in the de novo synthesis of purine nucleotides, regulating purB, purC, purEK, purF, purHD, purL, purMN and guaBA expression. PurR is allosterically activated to bind its cognate DNA by binding the purine corepressors, hypoxanthine or guanine, thereby effecting transcription repression.

Pathway: purine nucleotide biosynthesis (purine metabolism) in Escherichia coli O9:H4 (strain HS).
